A pathway curated in 1 organisms.

Members:
- (+)-sabinene synthase, chloroplastic (EC 4.2.3.110), 1 protein: (2E)-geranyl diphosphate = (1R,5R)-sabinene + diphosphate

Pathway: sabinene hydrate biosynthesis (terpene metabolism).
